miRNAs targeting SMO oncogenic hedgehog pathway to induce apoptosis in CRC
Regulation of Hedgehog Signaling by miRNAs and Nanoformulations: A Possible Therapeutic Solution for Colorectal Cancer. Zeeshan Javed, et al. Front Oncol. 2020;10:607607. PMC7817854, F2

Possible Homo sapiens genes, matched automatically to the figure's text: EVC, EVC2, SHH, IHH, DHH, SMO
Possible Mus musculus genes, matched automatically to the figure's text: Evc, Evc2, Shh, Ihh, Dhh, Smo
